hsa-miR-204-5p
Homo sapiens, miRTarBase

Content: experimentally tested microRNA to target interactions; genes are those of the organism named

Repressed targets with strong evidence (70):
- ALPL (alkaline phosphatase, biomineralization associated): Luciferase reporter assay (site gttaaaagggaacac, gttatctcattacac); Luciferase reporter assay, westernblotting, qrt-pcr; PMID 23472141, 33138854
- ANKRD13A (ankyrin repeat domain 13A): Flow cytometry, Luciferase reporter assay, qRT-PCR, Western blot; PMID 23620728
- AP1S2 (adaptor related protein complex 1 subunit sigma 2): Luciferase reporter assay, Microarray, qRT-PCR; PMID 21282569
- ATG3 (autophagy related 3): Luciferase reporter assay, Western blotting, Immunoprecipitaion (IP), Immunohistochemistry (IHC), qRT-PCR, Flow cytometry (site UACAGUUUCUCUAAUAAGGGAC); Luciferase reporter assay, Western blotting, Immunoprecipitaion (IP), Immunohistochemistry (IHC), qRT-PCR, Flow cytometry (site uacaguuucucuaauAAGGGAc); PMID 31849486, 31549407
- BCL2 (BCL2 apoptosis regulator): Luciferase reporter assay; Luciferase reporter assay, qRT-PCR, Western blot; Immunohistochemistry, Microarray, qRT-PCR, Western blot; qRT-PCR, Western blot; Luciferase reporter assay, Western blot (site AAAGGGA); Luciferase reporter assay, qRT-PCR, Western blot (site CAGCUAUUUACUGCCAAAGGGAA); Luciferase reporter assay, Other, qRT-PCR, Western blot, Immunohistochemistry, Microarray; PMID 19074899, 22892391, 23152059, 24960059, 28280358, 27519795, 32178301
- BCL2L2 (BCL2 like 2): Immunoblot, Luciferase reporter assay, Microarray, qRT-PCR, Western blot; PMID 21282569
- BDNF (brain derived neurotrophic factor): Immunofluorescence, Luciferase reporter assay, qRT-PCR, Western blot (site uggacauguccaugaccagaagggaa); Luciferase reporter assay, qRT-PCR, Western blot (site AUGACCAGAAGGGAAA); PMID 23285024, 25962115
- BIRC2 (baculoviral IAP repeat containing 2): Immunoblot, Luciferase reporter assay, Microarray, qRT-PCR, Western blot; PMID 21282569
- CDC42 (cell division cycle 42): ChIP-seq, Immunofluorescence, Immunohistochemistry, Luciferase reporter assay, qRT-PCR, Western blot (site UGGAUUACUAUUGCAAAAGGGAA, UGGAUUACUAUUGCAAAAGCCUA); PMID 24613926
- CDH1 (cadherin 1): Immunofluorescence, Luciferase reporter assay, qRT-PCR, Western blot; PMID 24280681
- CREB1 (cAMP responsive element binding protein 1): Luciferase reporter assay (site UGGCCAAAAGGGAA, UGGCCAUUUCCCUA); PMID 27046651
- CREB5 (cAMP responsive element binding protein 5): Immunofluorescence, Microarray, qRT-PCR, Western blot; PMID 22523078
- CXCR4 (C-X-C motif chemokine receptor 4): Luciferase reporter assay, qRT-PCR, Western blot; PMID 27470356
- CYBB (cytochrome b-245 beta chain): ELISA, Immunohistochemistry, Luciferase reporter assay, qRT-PCR, Western blot; PMID 28235791
- DNM3OS (DNM3 opposite strand/antisense RNA): Luciferase reporter assay, Microarray, RNA-seq; PMID 32463958
- DVL3 (dishevelled segment polarity protein 3): Luciferase reporter assay, qRT-PCR, Western blot; PMID 25847080
- EDEM1 (ER degradation enhancing alpha-mannosidase like protein 1): Luciferase reporter assay, Microarray, qRT-PCR; PMID 21282569
- EFNB2 (ephrin B2): Luciferase reporter assay, qRT-PCR, Western blot (site aaacgacggaaaaaaaaagggaa, ccaggacuguugaugaaagggac); PMID 23204229
- ELOVL6 (ELOVL fatty acid elongase 6): Immunofluorescence, Microarray, qRT-PCR, Western blot; PMID 22523078
- EZR (ezrin): Immunoblot, Luciferase reporter assay, Microarray, qRT-PCR, Western blot; Immunoblot, Luciferase reporter assay (site UAACAUUAGUUUUAAAAAGGGAA, UUUAACGTAGATC); PMID 21282569, 21416062
- FOXC1 (forkhead box C1): Luciferase reporter assay, Western blot, Reporter assay (site UUUCUCAUUAUAAAAAGGGAA, AUACUGCGGGUUGGAAAGGGAU); PMID 21400511
- FOXM1 (forkhead box M1): Luciferase reporter assay, qRT-PCR, Western blot; PMID 26722467
- FZD1 (frizzled class receptor 1): Luciferase reporter assay, Microarray, qRT-PCR; PMID 21282569
- GDF7 (growth differentiation factor 7): Immunoprecipitaion (IP), Luciferase reporter assay, qRT-PCR (site CCUGCUUCAUUUUUGAAAGGGA); PMID 33461605
- HDAC2 (histone deacetylase 2): Luciferase reporter assay, Western blotting, Immunoprecipitaion (IP), qRT-PCR, Flow cytometry; PMID 33614251
- HIP1 (huntingtin interacting protein 1): Luciferase reporter assay, Microarray, RNA-seq; PMID 32463958
- HMGA2 (high mobility group AT-hook 2): Luciferase reporter assay (site AUGUUCAUUUUUCAAAAAGGGAA, AUGUUCAUUUUUCAAAUUCCCUA); Luciferase reporter assay, qRT-PCR, Western blot (site auguucauuuuucaaaaagggaa, auguucauuuuucaaaauccgaa); Other, Luciferase reporter assay; Luciferase reporter assay, Western blotting, qRT-PCR, Immunoprecipitaion (IP), In situ hybridization (site AGGGUGGGGGGAAGAGGAGG-GGAA); PMID 27095441, 26406941, 20369013, 31513636, 35428261
- HMX1 (H6 family homeobox 1): Immunocytochemistry, Luciferase reporter assay, qRT-PCR, Western blot (site UCCCUUU); PMID 24641951
- HOXA10 (homeobox A10): Microarray, Western blot; PMID 18308931, 20029422
- IGFBP2 (insulin like growth factor binding protein 2): Immunoblot, Luciferase reporter assay, Microarray, qRT-PCR (site CUUCCCAGC, CUUUAACA); PMID 27487563
- IL11 (interleukin 11): Luciferase reporter assay; ELISA, Microarray, Luciferase reporter assay, westernblotting, qrt-pcr (site ACUGUUAACUUGCAGGGAAACGGAAGGGUCGGA); PMID 22629385, 31544245
- IRF2 (interferon regulatory factor 2): Luciferase reporter assay, qRT-PCR, Western blotting; PMID 31934069
- ITPR1 (inositol 1,4,5-trisphosphate receptor type 1): qRT-PCR, Western blot; PMID 24960059
- JAK2 (Janus kinase 2): Luciferase reporter assay, qRT-PCR, Western blot; PMID 27323056
- M6PR (mannose-6-phosphate receptor, cation dependent): Immunoblot, Luciferase reporter assay, Microarray, qRT-PCR, Western blot; PMID 21282569
- MALAT1 (metastasis associated lung adenocarcinoma transcript 1): Luciferase reporter assay, qRT-PCR (site AAAGGGA, AACUUGA); In situ hybridization, Luciferase reporter assay, qRT-PCR, Western blotting (site UCGUACUGAGGUGUAAAGGGAU); PMID 27294002, 33327804
- MAP1LC3B (microtubule associated protein 1 light chain 3 beta): Immunoblot, Immunofluorescence, qRT-PCR, Western blot (site CUUACCAAGGAAAAAAAAGGGGU, CUUACCAAGGAAAAATTTGGGGU); PMID 22516261
- MAP2K1 (mitogen-activated protein kinase kinase 1): qRT-PCR, Western blot; PMID 24960059
- MEIS1 (Meis homeobox 1): Luciferase reporter assay, Microarray, Western blot, Reporter assay;Western blot;Other; PMID 18308931, 20029422
- MEIS2 (Meis homeobox 2): Luciferase reporter assay, Western blot (site ATAGTATAAGGGAACTCAAGGGAAAAGGAAACAC); PMID 20713703
- MMP9 (matrix metallopeptidase 9): Luciferase reporter assay, Western blot (site AAAGGGA); Luciferase reporter assay, qRT-PCR (site AUUCUGUUCUGGAGGAAAGGGAG); PMID 28280358, 37372062
- MUC4 (mucin 4, cell surface associated): Luciferase reporter assay, Western blotting, qRT-PCR (site uugggAGACUGGAAAAGGGAa); PMID 34783868
- MX1 (MX dynamin like GTPase 1): Luciferase reporter assay; PMID 27121770
- NTRK2 (neurotrophic receptor tyrosine kinase 2): Luciferase reporter assay, qRT-PCR, Western blot; PMID 22892391, 24321270
- RAB22A (RAB22A, member RAS oncogene family): Luciferase reporter assay, Microarray, qRT-PCR; Immunofluorescence, Microarray, qRT-PCR, Western blot; Immunohistochemistry, Luciferase reporter assay, qRT-PCR, Western blot (site AACAUUUGUAAAGGGAA, AACAUUUGUAUUCCCUA); Luciferase reporter assay, Western blotting, qRT-PCR (site GAAUCUCUAGUGUACAAAGGGAC); PMID 21282569, 22523078, 25429829, 36705739
- RAB40B (RAB40B, member RAS oncogene family): Luciferase reporter assay, Microarray, qRT-PCR; Luciferase reporter assay, qRT-PCR, Western blot (site UCGAUGUGUGUUUGUAAAGGGAA, UCGAUGUGUGUUUGUAGGAAAAA); PMID 21282569, 25790780
- RUNX2 (RUNX family transcription factor 2): Luciferase reporter assay, qRT-PCR, Western blot; Immunofluorescence, Luciferase reporter assay, qRT-PCR, Western blot (site AAAGGGAC); Luciferase reporter assay, Western blotting (site UACAAAGGAACAAAGAAGGGAAA); PMID 22871591, 25806689, 37453970
- SERINC3 (serine incorporator 3): Luciferase reporter assay, Microarray, qRT-PCR; PMID 21282569
- SERP1 (stress associated endoplasmic reticulum protein 1): Luciferase reporter assay, Microarray, qRT-PCR, Western blot; PMID 21282569
- SIPA1L1 (signal induced proliferation associated 1 like 1): Luciferase reporter assay, Western blotting, Immunofluorescence, qRT-PCR, In situ hybridization, Flow cytometry; PMID 33138854
- SIRT1 (sirtuin 1): Luciferase reporter assay, qRT-PCR, Western blot (site AUGUUAAAUUAAUGUAAAGGGAA); Luciferase reporter assay; Luciferase reporter assay, qRT-PCR, Western blot (site AAAGGGA); Luciferase reporter assay, qRT-PCR, Western blot (site AUGUUAAUUAAUGUAAAGGGAA); PMID 23768087, 27156885, 25998694, 27748572
- SIX1 (SIX homeobox 1): Luciferase reporter assay, Western blot (site CUGCUUGAAGACAAAAAAGGGAA); PMID 25157435
- SMAD4 (SMAD family member 4): Luciferase reporter assay, Western blot (site UUUCAGUGCAUUAUCAAAGGGAA); Luciferase reporter assay, Western blot, qrt-pcr (site UUUCAGUGCAUUAUCAAAGGGAA); PMID 23221074, 33327804
- SNAI1 (snail family transcriptional repressor 1): Luciferase reporter assay, qRT-PCR, Western blot (site taaCAATGTCTGAAAAGGGAc); PMID 26729198
- SNAI2 (snail family transcriptional repressor 2): Luciferase reporter assay (site UAAAGUAUAUUUUUAAAAGGGAG, UAAAGUAUAUUUUUAAAAGCGAG); Luciferase reporter assay, Other, HITS-CLIP, westernblotting, qrt-pcr, microarray; PMID 20056717, 31938073
- SOST (sclerostin): Luciferase reporter assay (site AAAGGGA); PMID 23472141
- SOX4 (SRY-box transcription factor 4): Luciferase reporter assay, qRT-PCR, Western blot (site aagaguuuaaagagaaaagggaa, gugcaauuacagcaaaaagggau); Immunohistochemistry, Luciferase reporter assay, qRT-PCR, Western blot (site GUGCAAUUACAGCAAAAAGGGAU); Luciferase reporter assay, Western blot (site GUGCAAUUACAGCAAAAAGGGAU); Immunohistochemistry, In situ hybridization, Luciferase reporter assay; Luciferase reporter assay, qRT-PCR, Western blot, Other, Immunohistochemistry; Luciferase reporter assay, qRT-PCR, Western blot, Other, Immunohistochemistry (site GAGTTGGAAGAGAAAAAGGGAA); PMID 23204229, 24984017, 26323722, 28133610, 20369013, 34235197
- SPDEF (SAM pointed domain containing ETS transcription factor): Luciferase reporter assay, Western blot; PMID 18922924
- SSRP1 (structure specific recognition protein 1): Luciferase reporter assay, Western blotting, qRT-PCR (site UGAAAAUGAUUUAAUAAAGGGAA); PMID 35474446
- STAT3 (signal transducer and activator of transcription 3): Luciferase reporter assay, Western blotting, Immunohistochemistry (IHC), Immunofluorescence, qRT-PCR; PMID 31938073, 32487559
- TCF12 (transcription factor 12): Luciferase reporter assay, Microarray, qRT-PCR; Immunofluorescence, Microarray, qRT-PCR, Western blot; PMID 21282569, 22523078
- TCF4 (transcription factor 4): Luciferase reporter assay, Microarray, qRT-PCR; PMID 21282569
- TGFBR2 (transforming growth factor beta receptor 2): Luciferase reporter assay (site UUCACUACUAUACAUAAAGGGAA, UUCACUACUAUACAUAAAUCUAA); PMID 20056717
- THRB (thyroid hormone receptor beta): Luciferase reporter assay, qRT-PCR, Western blot (site AUUAUUUGGGAGGAAAAGGGAA(106-108//113-119)(WT), GCAAGCUUUCUUUCCAAAGGGAA); PMID 20691260
- TMPRSS3 (transmembrane serine protease 3): Luciferase reporter assay, Western blot, qRT-PCR (site AGA芒鈧鈥滱AAGGGAA); PMID 24924414
- TRPM3 (transient receptor potential cation channel subfamily M member 3): qRT-PCR, Western blot; PMID 25517751
- TXNIP (thioredoxin interacting protein): Luciferase reporter assay (site GAAGAUGAAAAGGGAA); PMID 27121770
- UCA1 (urothelial cancer associated 1): Luciferase reporter assay (site ACACCUAUGGGAAAGGGUA, ACACCUAUGGGUUUCCCUA); PMID 27046651
- USP47 (ubiquitin specific peptidase 47): Immunohistochemistry, Luciferase reporter assay, qRT-PCR, Western blot (site GUAAAGUGAAAAGGGAU, GUAAAGUGAAAUCCCUU); PMID 25429829
- VIM (vimentin): Immunofluorescence, Luciferase reporter assay, qRT-PCR, Western blot; PMID 24280681

Tested and not found to be a functional target (2):
- TGFBR1 (transforming growth factor beta receptor 1): Luciferase reporter assay; PMID 20056717
- CDX2 (caudal type homeobox 2): Luciferase reporter assay; PMID 21225631

Weak evidence from CLASH, PMID 23622248 (19):
PRKAR1A ST3GAL1 ENO1 HSP90AA1 RPL3 WNK3 UTP14A IPO7 HACL1 CSDE1 BRD2 BPTF RPLP1 BEX2 TEC GIGYF1 CCNT2 USP14 H4C15

Weak evidence from ELISA, Microarray, PMID 21282569 (1):
- CXCL8 (C-X-C motif chemokine ligand 8)

Weak evidence from ELISA, qRT-PCR, PMID 25347932 (1):
- PTGS2 (prostaglandin-endoperoxide synthase 2)

Weak evidence from HITS-CLIP, PMID 19536157 (24):
- ADCY5 (adenylate cyclase 5)
- ADORA3 (adenosine A3 receptor)
- ASGR1 (asialoglycoprotein receptor 1)
- ASIC4 (acid sensing ion channel subunit family member 4)
- CD44 (CD44 molecule (IN blood group))
- DHODH (dihydroorotate dehydrogenase (quinone))
- HARS1 (histidyl-tRNA synthetase 1)
- HLCS (holocarboxylase synthetase)
- KANSL1 (KAT8 regulatory NSL complex subunit 1)
- LRRC4 (leucine rich repeat containing 4)
- LURAP1 (leucine rich adaptor protein 1)
- LY6G6D (lymphocyte antigen 6 family member G6D)
- LY6G6F (lymphocyte antigen 6 family member G6F)
- MED8 (mediator complex subunit 8)
- MRPS15 (mitochondrial ribosomal protein S15)
- NUDT7 (nudix hydrolase 7)
- NUP42 (nucleoporin 42)
- RBM48 (RNA binding motif protein 48)
- SEC31B (SEC31 homolog B, COPII component)
- SLC43A1 (solute carrier family 43 member 1)
- ZBTB43 (zinc finger and BTB domain containing 43)
- ZBTB8B (zinc finger and BTB domain containing 8B)
- ZCCHC24 (zinc finger CCHC-type containing 24)
- ZNF385D (zinc finger protein 385D)

Weak evidence from HITS-CLIP, PMID 21572407 (1):
IFTAP

Weak evidence from HITS-CLIP, PMID 23313552 (2):
- MIDEAS (mitotic deacetylase associated SANT domain protein)
- ETV3 (ETS variant transcription factor 3)

Weak evidence from HITS-CLIP, PMID 23706177 (2):
MBNL1, AGO2

Weak evidence from HITS-CLIP, PMID 23824327 (224):
FAM167B, SNX9, SPOP, ATF6B, PTPRT, SLC43A2, LINC00598, HNRNPA2B1, MRPS27, SACK1F, MYOCD, FZD8, B4GALNT3, SLC38A7, NOTCH1, HCFC2, TTC38, KLHL40, GAN, GP2, ARLN, TECPR2, SH2B3, ETF1, SOWAHC,
RORB, DPF2, JCAD, DUSP10, SP1, SRARP, ALDH1A2, HLA-DRB1, SH3PXD2A, AKAP13, GPR45, PI4K2A, ANKRD45, XRRA1, ANKFY1, WDR3, BMPR1A, PRLR, ZBTB20, IQCE, RPP40, UBE2J1, CHCHD3, DCAF7, SEMA4G,
PPP1CC, UGT2B28, STEAP4, AFF4, EPCIP, TOR1AIP1, PLCG1, TMTC2, ZKSCAN4, MAGEB4, VN1R1, RAB14, ZSCAN22, ZNF398, CACHD1, PALM2AKAP2, DPF3, MRM3, FCRL4, STC2, FSTL4, RAB5B, ANGPTL2, CLNK, SLC1A1,
SLC39A11, GTF3C3, MKKS, SH3BP5L, ZNF747, PATJ, CHCT1, SRCAP, PNRC1, GALNT10, BACH2, ZNF362, FBXO31, G3BP2, SMOC1, MACF1, ARAP2, ZNF623, SYNJ2BP, MCTP1, LRRC55, SMAD6, SYAP1, RBM27, MEX3A,
ZNF689, SLC22A6, ABHD15, ARHGAP6, CDC42EP4, DNAJC30, SERPINC1, ARSL, TTC39B, WWC2, UFD1, NGDN, ATP6AP1L, SAMD1, GLP1R, PHKG1, ZNF48, NUDT3, MAFG, MARCHF1, MYO18A, MYLK4, MICA, VASH1, TMEM236,
SPNS1, ZNF22, EPHA4, TLNRD1, KNTC1, CPT1B, FNBP1L, BZW1, ELP2, DNAJC16, CCR5, PPP3R1, ATXN1, SRGAP1, CCRL2, SHOX2, MYRF, KCTD11, FAXC, CDH8, SYNGR1, BID, BLOC1S5, ADCYAP1R1, SH2D4A,
ODF4, MDFI, SYT6, UNC13D, TCF7L2, TMEM156, BBS9, CHCHD5, PADI2, ZBTB22, SFT2D2, C6orf132, CAMK2G, CHRDL1, SLC16A5, AGAP1, WWC3, AK2, ENAH, IFT38, ELAPOR2, RNF122, SAMD5, ALDH6A1, GALNT1,
CD28, SLC27A2, RAB11FIP4, ZWILCH, DENR, NPTX1, BCL7A, A1CF, POP4, NFATC1, QTMAN, HCAR2, PRDM2, CCN4, ABCC12, BRD4, ONECUT3, CCDC93, HTR1F, AS3MT, PAQR7, VASP, ARFGEF3, CACNG8, CDH4,
TM4SF20, PRSS38, HLA-DRB5, DNAJB5, SOS2, SPIB, NOX5, AMOTL2, SLC39A9, CHORDC1, ATXN7, PDF, CEP97, STRBP, TIGAR, PLAG1, PRICKLE4, HRK, AP5B1, CAPRIN1, FEM1B, SERPINF2, ZNF705A, POU2F1

Weak evidence from HITS-CLIP, PMID 27418678 (1):
- KCNK6 (potassium two pore domain channel subfamily K member 6)

Weak evidence from HITS-CLIP, PMID 28735896 (1):
CHD5

Weak evidence from Microarray, PMID 21282569 (18):
AKAP1 AP1S1 ARHGAP29 ATP2B1 CDH2 COL5A3 CXCL3 FARP1 HAS2 IL1B IL1RAP ITGB3 JARID2 MAPRE2 MYOC PLAT PLAUR SERPINE1

Weak evidence from PAR-CLIP, PMID 20371350 (6):
- BMAL2 (basic helix-loop-helix ARNT like 2)
- IGFBP5 (insulin like growth factor binding protein 5)
- IRF2BP2 (interferon regulatory factor 2 binding protein 2)
- PHF13 (PHD finger protein 13)
- VAV3 (vav guanine nucleotide exchange factor 3)
- XKR4 (XK related 4)

Weak evidence from PAR-CLIP, PMID 21572407 (4):
HOXC8, MIER3, RAB10, CDC23

Weak evidence from PAR-CLIP, PMID 22012620 (7):
- ZFHX3 (zinc finger homeobox 3)
- ADAT2 (adenosine deaminase tRNA specific 2)
- IKZF2 (IKAROS family zinc finger 2)
- ZYG11B (zyg-11 family member B, cell cycle regulator)
- LSAMP (limbic system associated membrane protein)
- CCDC43 (coiled-coil domain containing 43)
- TBPL2 (TATA-box binding protein like 2)

Weak evidence from PAR-CLIP, PMID 22100165 (3):
CACNA1C LIPC TSC22D2

Weak evidence from PAR-CLIP, PMID 22291592 (3):
TLK2, ZNF576, TMEFF2

Weak evidence from PAR-CLIP, PMID 23446348 (6):
- EID2B (EP300 interacting inhibitor of differentiation 2B)
- MTA3 (metastasis associated 1 family member 3)
- OPN5 (opsin 5)
- POU2F2 (POU class 2 homeobox 2)
- SEZ6L (seizure related 6 homolog like)
- TPPP (tubulin polymerization promoting protein)

Weak evidence from PAR-CLIP, PMID 23592263 (8):
BCAN IL38 PLCXD3 RACGAP1 SGPL1 SOD2 SORCS2 ZDHHC20

Weak evidence from PAR-CLIP, PMID 26701625 (1):
BCL9L

Weak evidence from PAR-CLIP, PMID 27292025 (2):
LINC03040 NR3C1
